alginate degradation locus of Bacteroides ovatus strain CP926 (PUL0718)
============================================================

Experimentally studied polysaccharide utilization locus (dbCAN-PUL).
Substrate: alginate
Direction: degradation
Organism: Bacteroides ovatus strain CP926
Genome: NZ_CP113514.1, 6031188-6049179
Loci: OU990_RS24725-OU990_RS24780 (OU990_24695-OU990_24750)
Evidence: LC-ESI-MS, enzyme activity assay, recombinant protein expression, enzyme kinetic analysis
PMID: 37791757
CAZyme families: PL17_2|PL17,PL38,PL6|PL6_1

Genes in order:

OU990_RS24725, 1-894 (-): hypothetical protein
OU990_RS24730, 901-1890 (-): alpha/beta hydrolase
OU990_RS24735, 1939-3141 (-): CAZyme, PL38
OU990_RS24740, 3262-4014 (-): SDR family NAD(P)-dependent oxidoreductase
OU990_RS24745, 4039-5505 (-): transporter, TC 2.A.1.14.25
OU990_RS24750, 5510-5854 (-): signal transduction protein, AraC_binding
OU990_RS24755, 6091-8298 (-): CAZyme, PL17_2 + PL17
OU990_RS24760, 8345-10609 (-): CAZyme, PL6 + PL6_1
OU990_RS24765, 10613-12295 (-): IPT/TIG domain-containing protein
OU990_RS24770, 12316-13836 (-): transporter, TC 8.A.46.1.5
OU990_RS24775, 13849-17031 (-): transporter, TC 1.B.14.6.1
OU990_RS24780, 17273-17992 (+): transcription factor, GntR,DBD-SUPERFAMILY + 0039384